ZC3HAV1: pathway-derived functional interactions
Reactome functional interaction network. Organism: Homo sapiens.

- ZC3HAV1 is acted on by [expression control] IRF1, STAT1, STAT2.